# Idi1, isopentenyl-diphosphate delta isomerase 1 (Rattus norvegicus)

Lipid-related gene in the LIPID MAPS Proteome Database (LMP012830). Gene ID 89784. UniProt O35760.

Alternate names: isopentenyl-diphosphate Delta-isomerase 1; IPPI1; IPP isomerase 1; isopentenyl pyrophosphate isomerase 1;
Map Location: 17q12.1
EC Number: 5.3.3.2
Summary: catalyzes the interconversion of isopentenyl diphosphate to dimethylallyl diphosphate; an important component of the isoprenoid biosynthetic pathway [RGD, Feb 2006]
Catalytic Activity: Isopentenyl diphosphate = dimethylallyl diphosphate.
Cofactor: Name=Mg(2+); Xref=ChEBI:CHEBI:18420; Evidence= ; Note=Binds 1 Mg(2+) ion per subunit. ;
Function: Catalyzes the 1,3-allylic rearrangement of the homoallylic substrate isopentenyl (IPP) to its highly electrophilic allylic isomer, dimethylallyl diphosphate (DMAPP).
Pathway: Isoprenoid biosynthesis; dimethylallyl diphosphate biosynthesis; dimethylallyl diphosphate from isopentenyl diphosphate: step 1/1.
Similarity: Belongs to the IPP isomerase type 1 family
Similarity: Contains 1 nudix hydrolase domain
Subcellular Location: Peroxisome.
Subunit: Monomer
KEGG pathways: C5 isoprenoid biosynthesis, mevalonate pathway; Metabolic pathways; Terpenoid backbone biosynthesis
Reactome pathways: Activation of gene expression by SREBF (SREBP); Cholesterol biosynthesis; Metabolism; Metabolism of lipids and lipoproteins; Regulation of cholesterol biosynthesis by SREBP (SREBF)
GO function: hydrolase activity (IEA); isopentenyl-diphosphate delta-isomerase activity (TAS); magnesium ion binding (IEA); manganese ion binding (IEA)
GO process: cholesterol biosynthetic process (TAS); dimethylallyl diphosphate biosynthetic process (IEA); isoprenoid biosynthetic process (IEA); response to stilbenoid (IEA)
GO component: mitochondrion (IEA); peroxisome (IDA)
Domains: Isopentenyl-diphosphate delta-isomerase, type 1; NUDIX hydrolase domain; NUDIX hydrolase domain-like